A tailoring enzyme of natural product biosynthesis.

Auxiliary enzymes: ChlR (flavin reductase)
Halogenation of ChlA prescurser peptide in the chlorolassin pathway. Dichloration is the most likley outcome. Terminal tryptophan (Pos: 14) is never chorinated.
Entry pending

Reaction 1: halogenation. Minimal aminoacid sequence necessary for Chloration: ChlA(-7) DFADLTNGIGSQNPWDTAWLWD
  CC[C@H](C)[C@H](NC(=O)CNC(=O)[C@H](CC(N)=O)NC(=O)[C@@H](NC(=O)[C@H](CC(C)C)NC(=O)[C@H](CC(=O)O)NC(=O)[C@H](C)NC(=O)[C@H](Cc1ccccc1)NC(=O)[C@@H](N)CC(=O)O)[C@@H](C)O)C(=O)NCC(=O)N[C@@H](CO)C(=O)N[C@@H](CCC(N)=O)C(=O)N[C@@H](CC(N)=O)C(=O)N1CCC[C@H]1C(=O)N[C@@H](Cc1c[nH]c2ccccc12)C(=O)N[C@@H](CC(=O)O)C(=O)N[C@H](C(=O)N[C@@H](C)C(=O)N[C@@H](Cc1c[nH]c2ccccc12)C(=O)N[C@@H](CC(C)C)C(=O)N[C@@H](Cc1c[nH]c2ccccc12)C(=O)N[C@@H](CC(=O)O)C(=O)O)[C@@H](C)O => CC[C@H](C)[C@H](NC(=O)CNC(=O)[C@H](CC(N)=O)NC(=O)[C@@H](NC(=O)[C@H](CC(C)C)NC(=O)[C@H](CC(=O)O)NC(=O)[C@H](C)NC(=O)[C@H](Cc1ccccc1)NC(=O)[C@@H](N)CC(=O)O)[C@@H](C)O)C(=O)NCC(=O)N[C@@H](CO)C(=O)N[C@@H](CCC(N)=O)C(=O)N[C@@H](CC(N)=O)C(=O)N1CCC[C@H]1C(=O)N[C@@H](Cc1c[nH]c2ccc(Cl)cc12)C(=O)N[C@@H](CC(=O)O)C(=O)N[C@H](C(=O)N[C@@H](C)C(=O)N[C@@H](Cc1c[nH]c2ccccc12)C(=O)N[C@@H](CC(C)C)C(=O)N[C@@H](Cc1c[nH]c2ccccc12)C(=O)N[C@@H](CC(=O)O)C(=O)O)[C@@H](C)O (Single chlorination of tryptophan (Pos: 8).)
  reaction SMARTS: [#6:1]-[#6:2]-[#6@@:3](-[#6@@:5](\[#6:66](-[#7:68]-[#6:69]-[#6:70](-[#7:72]/[#6@:73](-[#6:76](-[#7:78]/[#6@:79](-[#6:85](-[#7:87]\[#6@:88](-[#6:93](-[#7:95]1-[#6@:99](\[#6:100](-[#7:102]/[#6@:103](-[#6:114](-[#7:116]/[#6@:117](-[#6:122](-[#7:124]\[#6@@:125](-[#6@:178](-[#8:180])\[#6:179])-[#6:126](-[#7:128]-[#6@:129](-[#6:131](-[#7:133]\[#6@:134](-[#6:145](-[#7:147]/[#6@:148](-[#6:153](-[#7:155]\[#6@:156](-[#6:167](-[#7:169]/[#6@:170](-[#6:175](-[#8:177])=[#8:176])-[#6:171]-[#6:172](-[#8:174])=[#8:173])=[#8:168])-[#6:157]-[#6:158]2:[#6:166]3:[#6:161](:[#6:162]:[#6:163]:[#6:164]:[#6:165]:3):[#7:160]:[#6:159]:2)=[#8:154])-[#6:149]-[#6:150](-[#6:152])-[#6:151])=[#8:146])-[#6:135]-[#6:136]2:[#6:144]3:[#6:139](:[#6:140]:[#6:141]:[#6:142]:[#6:143]:3):[#7:138]:[#6:137]:2)=[#8:132])/[#6:130])=[#8:127])=[#8:123])-[#6:118]-[#6:119](-[#8:121])=[#8:120])=[#8:115])-[#6:104]-[#6:105]2:[#6:113]3:[#6:108](:[#6:109]:[#6:110]:[#6:111]:[#6:112]:3):[#7:107]:[#6:106]:2)=[#8:101])-[#6:98]-[#6:97]-[#6:96]-1)=[#8:94])-[#6:89]-[#6:90](=[#8:92])-[#7:91])=[#8:86])-[#6:80]-[#6:81]-[#6:82](=[#8:84])-[#7:83])=[#8:77])-[#6:74]-[#8:75])=[#8:71])=[#8:67])-[#7:6]-[#6:7](-[#6:9]-[#7:10]-[#6:11](\[#6@@:13](-[#7:18]-[#6:19](/[#6@:21](-[#6@:63](-[#8:65])\[#6:64])-[#7:22]-[#6:23](\[#6@@:25](-[#7:30]-[#6:31](/[#6@@:33](-[#7:38]-[#6:39](-[#6@@:41](-[#7:43]-[#6:44](\[#6@@:46](-[#7:54]-[#6:55](-[#6@:57](-[#6:59]-[#6:60](-[#8:62])=[#8:61])/[#7:58])=[#8:56])-[#6:47]-[#6:48]1:[#6:53]:[#6:52]:[#6:51]:[#6:50]:[#6:49]:1)=[#8:45])\[#6:42])=[#8:40])-[#6:34]-[#6:35](-[#8:37])=[#8:36])=[#8:32])-[#6:26]-[#6:27](-[#6:29])-[#6:28])=[#8:24])=[#8:20])-[#6:14]-[#6:15](=[#8:17])-[#7:16])=[#8:12])=[#8:8])/[#6:4]>>[#6:1]-[#6:2]-[#6@@:3](-[#6@@:5](\[#6:66](-[#7:68]-[#6:69]-[#6:70](-[#7:72]/[#6@:73](-[#6:76](-[#7:78]/[#6@:79](-[#6:85](-[#7:87]\[#6@:88](-[#6:93](-[#7:95]1-[#6@:99](\[#6:100](-[#7:102]/[#6@:103](-[#6:114](-[#7:116]/[#6@:117](-[#6:122](-[#7:124]\[#6@@:125](-[#6@:178](-[#8:180])\[#6:179])-[#6:126](-[#7:128]-[#6@:129](-[#6:131](-[#7:133]\[#6@:134](-[#6:145](-[#7:147]/[#6@:148](-[#6:153](-[#7:155]\[#6@:156](-[#6:167](-[#7:169]/[#6@:170](-[#6:175](-[#8:177])=[#8:176])-[#6:171]-[#6:172](-[#8:174])=[#8:173])=[#8:168])-[#6:157]-[#6:158]2:[#6:166]3:[#6:161](:[#6:162]:[#6:163]:[#6:164]:[#6:165]:3):[#7:160]:[#6:159]:2)=[#8:154])-[#6:149]-[#6:150](-[#6:151])-[#6:152])=[#8:146])-[#6:135]-[#6:136]2:[#6:144]3:[#6:139](:[#6:140]:[#6:141]:[#6:142]:[#6:143]:3):[#7:138]:[#6:137]:2)=[#8:132])/[#6:130])=[#8:127])=[#8:123])-[#6:118]-[#6:119](-[#8:121])=[#8:120])=[#8:115])-[#6:104]-[#6:105]2:[#6:113]3:[#6:108](:[#6:109]:[#6:110]:[#6:111](-[Cl]):[#6:112]:3):[#7:107]:[#6:106]:2)=[#8:101])-[#6:98]-[#6:97]-[#6:96]-1)=[#8:94])-[#6:89]-[#6:90](=[#8:92])-[#7:91])=[#8:86])-[#6:80]-[#6:81]-[#6:82](=[#8:84])-[#7:83])=[#8:77])-[#6:74]-[#8:75])=[#8:71])=[#8:67])-[#7:6]-[#6:7](-[#6:9]-[#7:10]-[#6:11](\[#6@@:13](-[#7:18]-[#6:19](/[#6@:21](-[#6@:63](-[#8:65])\[#6:64])-[#7:22]-[#6:23](\[#6@@:25](-[#7:30]-[#6:31](/[#6@@:33](-[#7:38]-[#6:39](-[#6@@:41](-[#7:43]-[#6:44](\[#6@@:46](-[#7:54]-[#6:55](-[#6@:57](-[#6:59]-[#6:60](-[#8:62])=[#8:61])/[#7:58])=[#8:56])-[#6:47]-[#6:48]1:[#6:53]:[#6:52]:[#6:51]:[#6:50]:[#6:49]:1)=[#8:45])\[#6:42])=[#8:40])-[#6:34]-[#6:35](-[#8:37])=[#8:36])=[#8:32])-[#6:26]-[#6:27](-[#6:29])-[#6:28])=[#8:24])=[#8:20])-[#6:14]-[#6:15](=[#8:17])-[#7:16])=[#8:12])=[#8:8])/[#6:4]
  evidence: Heterologous expression, In vitro assay; doi:10.1021/acs.jnatprod.4c01199
Reaction 2: halogenation. Minimal aminoacid sequence necessary for Chloration: ChlA(-7) DFADLTNGIGSQNPWDTAWLWD
  CC[C@H](C)[C@H](NC(=O)CNC(=O)[C@H](CC(N)=O)NC(=O)[C@@H](NC(=O)[C@H](CC(C)C)NC(=O)[C@H](CC(=O)O)NC(=O)[C@H](C)NC(=O)[C@H](Cc1ccccc1)NC(=O)[C@@H](N)CC(=O)O)[C@@H](C)O)C(=O)NCC(=O)N[C@@H](CO)C(=O)N[C@@H](CCC(N)=O)C(=O)N[C@@H](CC(N)=O)C(=O)N1CCC[C@H]1C(=O)N[C@@H](Cc1c[nH]c2ccccc12)C(=O)N[C@@H](CC(=O)O)C(=O)N[C@H](C(=O)N[C@@H](C)C(=O)N[C@@H](Cc1c[nH]c2ccccc12)C(=O)N[C@@H](CC(C)C)C(=O)N[C@@H](Cc1c[nH]c2ccccc12)C(=O)N[C@@H](CC(=O)O)C(=O)O)[C@@H](C)O => CC[C@H](C)[C@H](NC(=O)CNC(=O)[C@H](CC(N)=O)NC(=O)[C@@H](NC(=O)[C@H](CC(C)C)NC(=O)[C@H](CC(=O)O)NC(=O)[C@H](C)NC(=O)[C@H](Cc1ccccc1)NC(=O)[C@@H](N)CC(=O)O)[C@@H](C)O)C(=O)NCC(=O)N[C@@H](CO)C(=O)N[C@@H](CCC(N)=O)C(=O)N[C@@H](CC(N)=O)C(=O)N1CCC[C@H]1C(=O)N[C@@H](Cc1c[nH]c2ccccc12)C(=O)N[C@@H](CC(=O)O)C(=O)N[C@H](C(=O)N[C@@H](C)C(=O)N[C@@H](Cc1c[nH]c2ccc(Cl)cc12)C(=O)N[C@@H](CC(C)C)C(=O)N[C@@H](Cc1c[nH]c2ccccc12)C(=O)N[C@@H](CC(=O)O)C(=O)O)[C@@H](C)O (Single chlorination of tryptophan (Pos: 12).)
  reaction SMARTS: [#6:1]-[#6:2]-[#6@@:3](-[#6@@:5](\[#6:66](-[#7:68]-[#6:69]-[#6:70](-[#7:72]/[#6@:73](-[#6:76](-[#7:78]/[#6@:79](-[#6:85](-[#7:87]\[#6@:88](-[#6:93](-[#7:95]1-[#6@:99](\[#6:100](-[#7:102]/[#6@:103](-[#6:114](-[#7:116]/[#6@:117](-[#6:122](-[#7:124]\[#6@@:125](-[#6@:178](-[#8:180])\[#6:179])-[#6:126](-[#7:128]-[#6@:129](-[#6:131](-[#7:133]\[#6@:134](-[#6:145](-[#7:147]/[#6@:148](-[#6:153](-[#7:155]\[#6@:156](-[#6:167](-[#7:169]/[#6@:170](-[#6:175](-[#8:177])=[#8:176])-[#6:171]-[#6:172](-[#8:174])=[#8:173])=[#8:168])-[#6:157]-[#6:158]2:[#6:166]3:[#6:161](:[#6:162]:[#6:163]:[#6:164]:[#6:165]:3):[#7:160]:[#6:159]:2)=[#8:154])-[#6:149]-[#6:150](-[#6:152])-[#6:151])=[#8:146])-[#6:135]-[#6:136]2:[#6:144]3:[#6:139](:[#6:140]:[#6:141]:[#6:142]:[#6:143]:3):[#7:138]:[#6:137]:2)=[#8:132])/[#6:130])=[#8:127])=[#8:123])-[#6:118]-[#6:119](-[#8:121])=[#8:120])=[#8:115])-[#6:104]-[#6:105]2:[#6:113]3:[#6:108](:[#6:109]:[#6:110]:[#6:111]:[#6:112]:3):[#7:107]:[#6:106]:2)=[#8:101])-[#6:98]-[#6:97]-[#6:96]-1)=[#8:94])-[#6:89]-[#6:90](=[#8:92])-[#7:91])=[#8:86])-[#6:80]-[#6:81]-[#6:82](=[#8:84])-[#7:83])=[#8:77])-[#6:74]-[#8:75])=[#8:71])=[#8:67])-[#7:6]-[#6:7](-[#6:9]-[#7:10]-[#6:11](\[#6@@:13](-[#7:18]-[#6:19](/[#6@:21](-[#6@:63](-[#8:65])\[#6:64])-[#7:22]-[#6:23](\[#6@@:25](-[#7:30]-[#6:31](/[#6@@:33](-[#7:38]-[#6:39](-[#6@@:41](-[#7:43]-[#6:44](\[#6@@:46](-[#7:54]-[#6:55](-[#6@:57](-[#6:59]-[#6:60](-[#8:62])=[#8:61])/[#7:58])=[#8:56])-[#6:47]-[#6:48]1:[#6:53]:[#6:52]:[#6:51]:[#6:50]:[#6:49]:1)=[#8:45])\[#6:42])=[#8:40])-[#6:34]-[#6:35](-[#8:37])=[#8:36])=[#8:32])-[#6:26]-[#6:27](-[#6:29])-[#6:28])=[#8:24])=[#8:20])-[#6:14]-[#6:15](=[#8:17])-[#7:16])=[#8:12])=[#8:8])/[#6:4]>>[#6:1]-[#6:2]-[#6@@:3](-[#6@@:5](\[#6:66](-[#7:68]-[#6:69]-[#6:70](-[#7:72]/[#6@:73](-[#6:76](-[#7:78]/[#6@:79](-[#6:85](-[#7:87]\[#6@:88](-[#6:93](-[#7:95]1-[#6@:99](\[#6:100](-[#7:102]/[#6@:103](-[#6:114](-[#7:116]/[#6@:117](-[#6:122](-[#7:124]\[#6@@:125](-[#6@:178](-[#8:180])\[#6:179])-[#6:126](-[#7:128]-[#6@:129](-[#6:131](-[#7:133]\[#6@:134](-[#6:145](-[#7:147]/[#6@:148](-[#6:153](-[#7:155]\[#6@:156](-[#6:167](-[#7:169]/[#6@:170](-[#6:175](-[#8:177])=[#8:176])-[#6:171]-[#6:172](-[#8:174])=[#8:173])=[#8:168])-[#6:157]-[#6:158]2:[#6:166]3:[#6:161](:[#6:162]:[#6:163]:[#6:164]:[#6:165]:3):[#7:160]:[#6:159]:2)=[#8:154])-[#6:149]-[#6:150](-[#6:151])-[#6:152])=[#8:146])-[#6:135]-[#6:136]2:[#6:144]3:[#6:139](:[#6:140]:[#6:141]:[#6:142](-[Cl]):[#6:143]:3):[#7:138]:[#6:137]:2)=[#8:132])/[#6:130])=[#8:127])=[#8:123])-[#6:118]-[#6:119](-[#8:121])=[#8:120])=[#8:115])-[#6:104]-[#6:105]2:[#6:113]3:[#6:108](:[#6:109]:[#6:110]:[#6:111]:[#6:112]:3):[#7:107]:[#6:106]:2)=[#8:101])-[#6:98]-[#6:97]-[#6:96]-1)=[#8:94])-[#6:89]-[#6:90](=[#8:92])-[#7:91])=[#8:86])-[#6:80]-[#6:81]-[#6:82](=[#8:84])-[#7:83])=[#8:77])-[#6:74]-[#8:75])=[#8:71])=[#8:67])-[#7:6]-[#6:7](-[#6:9]-[#7:10]-[#6:11](\[#6@@:13](-[#7:18]-[#6:19](/[#6@:21](-[#6@:63](-[#8:65])\[#6:64])-[#7:22]-[#6:23](\[#6@@:25](-[#7:30]-[#6:31](/[#6@@:33](-[#7:38]-[#6:39](-[#6@@:41](-[#7:43]-[#6:44](\[#6@@:46](-[#7:54]-[#6:55](-[#6@:57](-[#6:59]-[#6:60](-[#8:62])=[#8:61])/[#7:58])=[#8:56])-[#6:47]-[#6:48]1:[#6:53]:[#6:52]:[#6:51]:[#6:50]:[#6:49]:1)=[#8:45])\[#6:42])=[#8:40])-[#6:34]-[#6:35](-[#8:37])=[#8:36])=[#8:32])-[#6:26]-[#6:27](-[#6:29])-[#6:28])=[#8:24])=[#8:20])-[#6:14]-[#6:15](=[#8:17])-[#7:16])=[#8:12])=[#8:8])/[#6:4]
  evidence: Heterologous expression, In vitro assay; doi:10.1021/acs.jnatprod.4c01199
Reaction 3: halogenation. Minimal aminoacid sequence necessary for Chloration: ChlA(-7) DFADLTNGIGSQNPWDTAWLWD.
  CC[C@H](C)[C@H](NC(=O)CNC(=O)[C@H](CC(N)=O)NC(=O)[C@@H](NC(=O)[C@H](CC(C)C)NC(=O)[C@H](CC(=O)O)NC(=O)[C@H](C)NC(=O)[C@H](Cc1ccccc1)NC(=O)[C@@H](N)CC(=O)O)[C@@H](C)O)C(=O)NCC(=O)N[C@@H](CO)C(=O)N[C@@H](CCC(N)=O)C(=O)N[C@@H](CC(N)=O)C(=O)N1CCC[C@H]1C(=O)N[C@@H](Cc1c[nH]c2ccccc12)C(=O)N[C@@H](CC(=O)O)C(=O)N[C@H](C(=O)N[C@@H](C)C(=O)N[C@@H](Cc1c[nH]c2ccccc12)C(=O)N[C@@H](CC(C)C)C(=O)N[C@@H](Cc1c[nH]c2ccccc12)C(=O)N[C@@H](CC(=O)O)C(=O)O)[C@@H](C)O => CC[C@H](C)[C@H](NC(=O)CNC(=O)[C@H](CC(N)=O)NC(=O)[C@@H](NC(=O)[C@H](CC(C)C)NC(=O)[C@H](CC(=O)O)NC(=O)[C@H](C)NC(=O)[C@H](Cc1ccccc1)NC(=O)[C@@H](N)CC(=O)O)[C@@H](C)O)C(=O)NCC(=O)N[C@@H](CO)C(=O)N[C@@H](CCC(N)=O)C(=O)N[C@@H](CC(N)=O)C(=O)N1CCC[C@H]1C(=O)N[C@@H](Cc1c[nH]c2ccc(Cl)cc12)C(=O)N[C@@H](CC(=O)O)C(=O)N[C@H](C(=O)N[C@@H](C)C(=O)N[C@@H](Cc1c[nH]c2ccc(Cl)cc12)C(=O)N[C@@H](CC(C)C)C(=O)N[C@@H](Cc1c[nH]c2ccccc12)C(=O)N[C@@H](CC(=O)O)C(=O)O)[C@@H](C)O (Iterativ dichlorination of tryptophan (Pos: 8 and 12).)
  reaction SMARTS: [#6:1]-[#6:2]-[#6@@:3](-[#6@@:5](\[#6:66](-[#7:68]-[#6:69]-[#6:70](-[#7:72]/[#6@:73](-[#6:76](-[#7:78]/[#6@:79](-[#6:85](-[#7:87]\[#6@:88](-[#6:93](-[#7:95]1-[#6@:99](\[#6:100](-[#7:102]/[#6@:103](-[#6:114](-[#7:116]/[#6@:117](-[#6:122](-[#7:124]\[#6@@:125](-[#6@:178](-[#8:180])\[#6:179])-[#6:126](-[#7:128]-[#6@:129](-[#6:131](-[#7:133]\[#6@:134](-[#6:145](-[#7:147]/[#6@:148](-[#6:153](-[#7:155]\[#6@:156](-[#6:167](-[#7:169]/[#6@:170](-[#6:175](-[#8:177])=[#8:176])-[#6:171]-[#6:172](-[#8:174])=[#8:173])=[#8:168])-[#6:157]-[#6:158]2:[#6:166]3:[#6:161](:[#6:162]:[#6:163]:[#6:164]:[#6:165]:3):[#7:160]:[#6:159]:2)=[#8:154])-[#6:149]-[#6:150](-[#6:152])-[#6:151])=[#8:146])-[#6:135]-[#6:136]2:[#6:144]3:[#6:139](:[#6:140]:[#6:141]:[#6:142]:[#6:143]:3):[#7:138]:[#6:137]:2)=[#8:132])/[#6:130])=[#8:127])=[#8:123])-[#6:118]-[#6:119](-[#8:121])=[#8:120])=[#8:115])-[#6:104]-[#6:105]2:[#6:113]3:[#6:108](:[#6:109]:[#6:110]:[#6:111]:[#6:112]:3):[#7:107]:[#6:106]:2)=[#8:101])-[#6:98]-[#6:97]-[#6:96]-1)=[#8:94])-[#6:89]-[#6:90](=[#8:92])-[#7:91])=[#8:86])-[#6:80]-[#6:81]-[#6:82](=[#8:84])-[#7:83])=[#8:77])-[#6:74]-[#8:75])=[#8:71])=[#8:67])-[#7:6]-[#6:7](-[#6:9]-[#7:10]-[#6:11](\[#6@@:13](-[#7:18]-[#6:19](/[#6@:21](-[#6@:63](-[#8:65])\[#6:64])-[#7:22]-[#6:23](\[#6@@:25](-[#7:30]-[#6:31](/[#6@@:33](-[#7:38]-[#6:39](-[#6@@:41](-[#7:43]-[#6:44](\[#6@@:46](-[#7:54]-[#6:55](-[#6@:57](-[#6:59]-[#6:60](-[#8:62])=[#8:61])/[#7:58])=[#8:56])-[#6:47]-[#6:48]1:[#6:53]:[#6:52]:[#6:51]:[#6:50]:[#6:49]:1)=[#8:45])\[#6:42])=[#8:40])-[#6:34]-[#6:35](-[#8:37])=[#8:36])=[#8:32])-[#6:26]-[#6:27](-[#6:29])-[#6:28])=[#8:24])=[#8:20])-[#6:14]-[#6:15](=[#8:17])-[#7:16])=[#8:12])=[#8:8])/[#6:4]>>[#6:1]-[#6:2]-[#6@@:3](-[#6@@:5](\[#6:66](-[#7:68]-[#6:69]-[#6:70](-[#7:72]/[#6@:73](-[#6:76](-[#7:78]/[#6@:79](-[#6:85](-[#7:87]\[#6@:88](-[#6:93](-[#7:95]1-[#6@:99](\[#6:100](-[#7:102]/[#6@:103](-[#6:114](-[#7:116]/[#6@:117](-[#6:122](-[#7:124]\[#6@@:125](-[#6@:178](-[#8:180])\[#6:179])-[#6:126](-[#7:128]-[#6@:129](-[#6:131](-[#7:133]\[#6@:134](-[#6:145](-[#7:147]/[#6@:148](-[#6:153](-[#7:155]\[#6@:156](-[#6:167](-[#7:169]/[#6@:170](-[#6:175](-[#8:177])=[#8:176])-[#6:171]-[#6:172](-[#8:174])=[#8:173])=[#8:168])-[#6:157]-[#6:158]2:[#6:166]3:[#6:161](:[#6:162]:[#6:163]:[#6:164]:[#6:165]:3):[#7:160]:[#6:159]:2)=[#8:154])-[#6:149]-[#6:150](-[#6:151])-[#6:152])=[#8:146])-[#6:135]-[#6:136]2:[#6:144]3:[#6:139](:[#6:140]:[#6:141]:[#6:142](-[Cl]):[#6:143]:3):[#7:138]:[#6:137]:2)=[#8:132])/[#6:130])=[#8:127])=[#8:123])-[#6:118]-[#6:119](-[#8:121])=[#8:120])=[#8:115])-[#6:104]-[#6:105]2:[#6:113]3:[#6:108](:[#6:109]:[#6:110]:[#6:111](-[Cl]):[#6:112]:3):[#7:107]:[#6:106]:2)=[#8:101])-[#6:98]-[#6:97]-[#6:96]-1)=[#8:94])-[#6:89]-[#6:90](=[#8:92])-[#7:91])=[#8:86])-[#6:80]-[#6:81]-[#6:82](=[#8:84])-[#7:83])=[#8:77])-[#6:74]-[#8:75])=[#8:71])=[#8:67])-[#7:6]-[#6:7](-[#6:9]-[#7:10]-[#6:11](\[#6@@:13](-[#7:18]-[#6:19](/[#6@:21](-[#6@:63](-[#8:65])\[#6:64])-[#7:22]-[#6:23](\[#6@@:25](-[#7:30]-[#6:31](/[#6@@:33](-[#7:38]-[#6:39](-[#6@@:41](-[#7:43]-[#6:44](\[#6@@:46](-[#7:54]-[#6:55](-[#6@:57](-[#6:59]-[#6:60](-[#8:62])=[#8:61])/[#7:58])=[#8:56])-[#6:47]-[#6:48]1:[#6:53]:[#6:52]:[#6:51]:[#6:50]:[#6:49]:1)=[#8:45])\[#6:42])=[#8:40])-[#6:34]-[#6:35](-[#8:37])=[#8:36])=[#8:32])-[#6:26]-[#6:27](-[#6:29])-[#6:28])=[#8:24])=[#8:20])-[#6:14]-[#6:15](=[#8:17])-[#7:16])=[#8:12])=[#8:8])/[#6:4]
  evidence: Heterologous expression, In vitro assay; doi:10.1021/acs.jnatprod.4c01199

References: doi:10.1021/acs.jnatprod.4c01199

The enzyme is ChlH, Flavin-dependent halogenase (MITE MITE0000406; uniprot A0A1H0TT13, genpept SDP57011.1).